One subsystem of papla-GEM, a genome-scale metabolic model of Papiliotrema laurentii: 31 reactions and 26 genes.

- ATP + L-alanine + tRNA(Ala) -> Ala-tRNA(Ala) + AMP + diphosphate in the cytoplasm. alanyl-tRNA synthetase (EC 6.1.1.7), encoded by PAPLA_05796.
- ATP + L-arginine + tRNA(Arg) -> AMP + Arg-tRNA(Arg) + diphosphate in the cytoplasm. arginyl-tRNA synthetase (EC 6.1.1.19), encoded by PAPLA_00408.
- ATP + L-arginine + tRNA(Arg) -> AMP + Arg-tRNA(Arg) + diphosphate in the mitochondrion. arginyl-tRNA synthetase (EC 6.1.1.19), encoded by PAPLA_00408.
- ATP + L-asparagine + tRNA(Asn) -> AMP + Asn-tRNA(Asn) + diphosphate in the cytoplasm. Asparaginyl-tRNA synthetase (EC 6.1.1.22), encoded by PAPLA_05069.
- ATP + L-asparagine + tRNA(Asn) -> AMP + Asn-tRNA(Asn) + diphosphate in the mitochondrion. asparaginyl-tRNA synthetase, miotchondrial (EC 6.1.1.22), encoded by PAPLA_03077.
- ATP + L-aspartate + tRNA(Asp) -> AMP + Asp-tRNA(Asp) + diphosphate in the cytoplasm. Aspartyl-tRNA synthetase (EC 6.1.1.12), encoded by PAPLA_01979 or PAPLA_02934.
- ATP + L-cysteine + tRNA(Cys) -> AMP + Cys-tRNA(Cys) + diphosphate in the cytoplasm. cysteinyl-tRNA synthetase (EC 6.1.1.16), encoded by PAPLA_03667.
- ATP + L-glutamate + tRNA(Glu) -> AMP + diphosphate + Glu-tRNA(Glu) in the cytoplasm. glutamyl-tRNA synthetase (EC 6.1.1.17), encoded by PAPLA_05865.
- ATP + L-glutamate + tRNA(Glu) -> AMP + diphosphate + Glu-tRNA(Glu) in the mitochondrion. glutamyl-tRNA synthetase (EC 6.1.1.17), encoded by PAPLA_02138.
- ATP + L-glycine + tRNA(Gly) -> AMP + diphosphate + Gly-tRNA(Gly) in the cytoplasm. glycyl-tRNA synthetase (EC 6.1.1.14), encoded by PAPLA_05875.
- ATP + L-histidine + tRNA(His) -> AMP + diphosphate + His-tRNA(His) in the cytoplasm. histidyl-tRNA synthetase (EC 6.1.1.21), encoded by PAPLA_00615.
- ATP + L-histidine + tRNA(His) -> AMP + diphosphate + His-tRNA(His) in the mitochondrion. histidyl-tRNA synthetase (EC 6.1.1.21), encoded by PAPLA_00615.
- ATP + L-isoleucine + tRNA(Ile) -> AMP + diphosphate + Ile-tRNA(Ile) in the mitochondrion. isoleucyl-tRNA synthetase (EC 6.1.1.5), encoded by PAPLA_03404.
- ATP + L-leucine + tRNA(Leu) -> AMP + diphosphate + Leu-tRNA(Leu) in the cytoplasm. leucyl-tRNA synthetase (EC 6.1.1.4), encoded by PAPLA_03080.
- ATP + L-lysine + tRNA(Lys) -> AMP + diphosphate + Lys-tRNA(Lys) in the cytoplasm. lysyl-tRNA synthetase (EC 6.1.1.6), encoded by PAPLA_06162.
- ATP + L-lysine + tRNA(Lys) -> AMP + diphosphate + Lys-tRNA(Lys) in the mitochondrion. lysyl-tRNA synthetase (EC 6.1.1.6), encoded by PAPLA_06162.
- ATP + L-methionine + tRNA(Met) -> AMP + diphosphate + Met-tRNA(Met) in the cytoplasm. methionyl-tRNA synthetase (EC 6.1.1.10), encoded by PAPLA_03425.
- ATP + L-methionine + tRNA(Met) -> AMP + diphosphate + Met-tRNA(Met) in the mitochondrion. methionyl-tRNA synthetase (EC 6.1.1.10), encoded by PAPLA_04616.
- ATP + L-phenylalanine + tRNA(Phe) -> AMP + diphosphate + Phe-tRNA(Phe) in the cytoplasm. phenylalanyl-tRNA synthetase (EC 6.1.1.20), encoded by PAPLA_01355 and PAPLA_00912.
- ATP + L-phenylalanine + tRNA(Phe) -> AMP + diphosphate + Phe-tRNA(Phe) in the mitochondrion. phenylalanyl-tRNA synthetase (EC 6.1.1.20), encoded by PAPLA_00649.
- ATP + L-proline + tRNA(Pro) -> AMP + diphosphate + H+ + Pro-tRNA(Pro) in the cytoplasm. prolyl-tRNA synthetase (EC 6.1.1.15), encoded by PAPLA_04093.
- ATP + L-serine + tRNA(Ser) -> AMP + diphosphate + Ser-tRNA(Ser) in the cytoplasm. seryl-tRNA synthetase (EC 6.1.1.11), encoded by PAPLA_02705 or PAPLA_03572.
- ATP + L-threonine + tRNA(Thr) -> AMP + diphosphate + Thr-tRNA(Thr) in the cytoplasm. threonyl-tRNA synthetase (EC 6.1.1.3), encoded by PAPLA_03608.
- ATP + L-threonine + tRNA(Thr) -> AMP + diphosphate + Thr-tRNA(Thr) in the mitochondrion. threonyl-tRNA synthetase (EC 6.1.1.3), encoded by PAPLA_03608.
- ATP + L-tryptophan + tRNA(Trp) -> AMP + diphosphate + Trp-tRNA(Trp) in the cytoplasm. tryptophanyl-tRNA synthetase (EC 6.1.1.2), encoded by PAPLA_01118.
- ATP + L-tyrosine + tRNA(Tyr) -> AMP + diphosphate + Tyr-tRNA(Tyr) in the cytoplasm. tyrosyl-tRNA synthetase (EC 6.1.1.1), encoded by PAPLA_04574.
- ATP + L-tyrosine + tRNA(Tyr) -> AMP + diphosphate + Tyr-tRNA(Tyr) in the mitochondrion. tyrosyl-tRNA synthetase (EC 6.1.1.1), encoded by PAPLA_04072.
- ATP + L-glutamine + tRNA(Gln) -> AMP + diphosphate + Gln-tRNA(Gln) in the cytoplasm. glutaminyl-tRNA synthetase (EC 6.1.1.18), encoded by PAPLA_05865.
- ATP + L-isoleucine + tRNA(Ile) -> AMP + diphosphate + Ile-tRNA(Ile) in the cytoplasm. isoleucyl-tRNA synthetase (EC 6.1.1.5), encoded by PAPLA_03404.
- ATP + L-valine + tRNA(Val) -> AMP + diphosphate + Val-tRNA(Val) in the cytoplasm. valyl-tRNA synthetase (EC 6.1.1.9), encoded by PAPLA_03404.
- ATP + L-valine + tRNA(Val) -> AMP + diphosphate + Val-tRNA(Val) in the mitochondrion. valyl-tRNA synthetase (EC 6.1.1.9), encoded by PAPLA_03404.

Subsystem: Aminoacyl-tRNA biosynthesis